Hyaluronidase-4 (gene HYAL4, UniProt Q2M3T9, HMDBP11791); also called Hyal-4, Chondroitin sulfate endo-beta-N-acetylgalactosaminidase, Chondroitin sulfate hydrolase, Hyaluronoglucosaminidase-4, CSHY

Organism: Homo sapiens
EC: 3.2.1.35
Specific function: Endo-hyaluronidase that degrades hyaluronan to smaller oligosaccharide fragments. Has also chondroitin sulfate hydrolase activity, The best substrate being the galactosaminidic linkage in the sequence of a trisulfated tetrasaccharide.

Reactions
reaction R07824 (experimental data)
reaction R07825 (experimental data)

Pathways
Glycosaminoglycan degradation (map00531)

Associated metabolites
Water; N-Acetylgalactosamine 4-sulphate

Gene Ontology
Biological process: fusion of sperm to egg plasma membrane; carbohydrate metabolic process; glycosaminoglycan catabolic process
Cellular component: integral to membrane
Molecular function: hyalurononglucosaminidase activity